Oligoglycosylglucose
KEGG compound C03018

[Properties]
- Formula: OH(C6H10O5)n

[Reactions]
- Oligoglycosylglucosylceramide + H2O <=> Oligoglycosylglucose + N-Acylsphingosine (R04118, EC 3.2.1.123)

[Comment]
- Same as: D00084 D06507 G10545

[Cross-references]
- PubChem: 5924
- ChEBI: 17462 25671
